Decrease, Adenosine triphosphate pool leads to Increase, Cell injury/death
Key event relationship 2768, AOP-Wiki
Upstream event: Decrease, Adenosine triphosphate pool
Downstream event: Increase, Cell injury/death

Taxa (evidence): humans (high), mammals (high), fish (high), crustaceans (high), green algae (high)
Life stages: All life stages (moderate)
Sex: Unspecific (moderate)

Part of:
- Uncoupling of oxidative phosphorylation leading to growth inhibition via ATP depletion associated cell death (AOP 264)
- Increase in reactive oxygen species leading to growth inhibition via lipid peroxidation and cell death (AOP 331)
- Increase in reactive oxygen species leading to growth inhibition via protein oxidation and cell death (AOP 333)
- Excessive reactive oxygen species leading to growth inhibition via protein oxidation and cell injury/death (AOP 596)
- Excessive reactive oxygen species leading to growth inhibition via fatty acid oxidation and cell injury/death (AOP 599)

Description:
This key event relationship describes the causal and predictive link by which a decrease in the cellular adenosine triphosphate (ATP) pool leads to increased cell injury and/or cell death. ATP is required to maintain ion gradients, plasma membrane integrity, mitochondrial homeostasis, macromolecular repair, vesicular trafficking, and regulated cell death programs. When ATP depletion is sufficiently severe or prolonged, energy-dependent adaptive and repair processes fail, calcium and sodium homeostasis are disrupted, mitochondrial permeability transition may be promoted, and cells may undergo apoptosis, necrosis, necroptosis-like injury or mixed forms of cell death depending on cellular context and residual ATP availability (Nieminen et al., 1994; Leist et al., 1997; Bonora et al., 2012).
The direction of this KER is from reduced ATP availability to increased cell injury/death. The KER is not intended to specify a single mode of cell death. Rather, it captures the general biological principle that loss of cellular energy supply increases the probability of irreversible cellular injury and death, with the exact death phenotype depending on cell type, severity of ATP depletion, duration of exposure, and availability of death-execution pathways.

Evidence collection:
The evidence base was assembled using the same structured strategy applied across the ROS-growth AOP network. Existing AOP-Wiki pages and OECD AOP reports were reviewed first to identify reusable KEs and related KERs. Particular attention was given to the mitochondrial energetic AOP series, including AOP 263 and AOP 264, because these AOPs contain the upstream event decreased ATP pool and downstream cellular or organismal outcomes relevant to growth inhibition and cell injury/death.
Targeted literature searches were then conducted using combinations of terms related to ATP depletion, cellular ATP, energetic failure, mitochondrial dysfunction, metabolic inhibition, apoptosis, necrosis, cytotoxicity, cell viability, cell injury, mitochondrial permeability transition, calcium electroporation, rotenone, FCCP, CCCP, paraquat, cadmium, algae, bivalves, fish, mammalian cells and human cells. Primary studies were prioritized when they measured ATP levels and cell viability, cytotoxicity, apoptosis or necrosis in the same biological system and reported dose/concentration or time-course information. Mechanistic reviews were used to support biological plausibility, while primary experimental studies were used for empirical concordance and quantitative understanding.
The evidence was curated for weight-of-evidence indicators including biological plausibility, temporal concordance, dose-response concordance, incidence concordance, evidence of threshold behavior, and intervention or rescue information. Studies were considered most informative when ATP depletion preceded or occurred at lower or similar exposure levels than cytotoxicity or cell death, or when restoration of energy metabolism reduced the downstream injury response.

Weight of evidence:
The overall evidence supporting this KER is considered moderate to high. Biological plausibility is high because ATP is indispensable for cellular homeostasis and because severe ATP depletion is a well-established trigger of irreversible cell injury and death. Empirical support is moderate to high because multiple studies in mammalian cells, algae, aquatic organisms and cancer cell systems demonstrate concordance between ATP depletion and cell injury/death; however, the exact quantitative threshold varies substantially across biological systems and exposure conditions.

Biological plausibility:
Biological plausibility is high. ATP depletion compromises core cellular maintenance processes including ion pumping, membrane integrity, cytoskeletal dynamics, protein turnover, DNA repair, and mitochondrial function. When ATP supply falls below the level required for homeostasis, cells lose the ability to maintain electrochemical gradients and to execute energy-dependent adaptive responses. Severe energetic collapse promotes necrotic injury, while partial ATP depletion may permit regulated apoptotic execution depending on residual ATP availability and caspase competence (Nieminen et al., 1994; Leist et al., 1997; Nicotera et al., 1998; Zong and Thompson, 2006).
The mechanistic relationship is also supported by mitochondrial cell-death biology. ATP depletion often accompanies mitochondrial membrane depolarization, permeability transition, impaired oxidative phosphorylation, calcium dysregulation, and increased reactive oxygen species generation. These processes can amplify cellular injury and increase the probability of cell death (Kroemer et al., 1998; Green and Kroemer, 2004; Halestrap, 2009; Bonora et al., 2012).

Empirical evidence:
Empirical support is moderate to high. In mammalian systems, ATP depletion has been directly linked to cell killing after metabolic inhibition, and experimental work has shown that ATP depletion rather than mitochondrial depolarization can mediate hepatocyte death under some conditions (Nieminen et al., 1994). A widely cited study demonstrated that intracellular ATP concentration influences whether cells die by apoptosis or necrosis, supporting both causality and phenotype dependence (Leist et al., 1997). Calcium electroporation studies provide dose-dependent evidence that ATP depletion is associated with reduced cancer cell survival and increased cell death (Hansen et al., 2015).
Evidence from environmental and ecotoxicological systems is consistent with this relationship. In Chlamydomonas reinhardtii, herbicide exposure produced ATP depletion and cell injury/death in a multiple-endpoint assay, demonstrating concordance between energetic disruption and cellular toxicity in an algal model (Nestler et al., 2012). In eastern oysters, cadmium exposure affected mitochondrial bioenergetics and was associated with cellular damage endpoints, supporting applicability of energetic failure to cell injury in aquatic invertebrates (Sokolova et al., 2005). In ROS-growth concordance data, mitochondrial toxicants and oxidative stressors including paraquat, rotenone, cadmium and hydrogen peroxide frequently produce decreased ATP or mitochondrial dysfunction together with cytotoxicity or tissue injury, although direct measurement of both KEs in the same study is not always available.
Evidence type | Summary | Representative references
Biological plausibility | ATP is required for ion homeostasis, membrane maintenance, repair, and regulated cell death execution; severe ATP depletion promotes irreversible cell injury/death. | Nieminen et al. 1994; Leist et al. 1997; Bonora et al. 2012
Temporal concordance | ATP depletion can occur rapidly after metabolic inhibition or mitochondrial impairment and precedes detectable loss of viability or death execution in several cell systems. | Nieminen et al. 1994; Hansen et al. 2015
Dose-response concordance | Increasing intensity of energetic perturbation or calcium electroporation increases ATP depletion and cell killing. | Hansen et al. 2015
Incidence concordance | Systems showing marked ATP depletion commonly show increased cytotoxicity, cell injury or cell death, although moderate ATP depletion may be compensated in some contexts. | Leist et al. 1997; Nestler et al. 2012; Sokolova et al. 2005
Essentiality / intervention | Experimental data indicate that ATP availability influences the form and occurrence of cell death; restoration or maintenance of energy status can reduce injury in some systems, but direct rescue evidence across taxa remains limited. | Leist et al. 1997; Nicotera et al. 1998

Uncertainties and inconsistencies:
The main uncertainty is that ATP depletion is not the only cause of cell injury/death. Cell death may also be initiated by DNA damage, receptor-mediated apoptosis, oxidative damage, calcium overload, lysosomal injury, proteotoxic stress or inflammatory signaling. Consequently, the presence of cell injury/death does not uniquely imply ATP depletion. The KER is strongest when ATP decline occurs before or at lower concentrations than cell death and when the upstream energetic perturbation is mechanistically established.
Another uncertainty concerns severity thresholds. Moderate ATP depletion may be reversible or may shift cells into cell-cycle arrest, reduced proliferation, or adaptive metabolic compensation rather than death. Conversely, very severe ATP depletion may prevent the energy-requiring execution of apoptosis and produce necrotic injury instead. Therefore, the downstream phenotype depends on the magnitude and duration of ATP depletion and on cellular metabolic reserve (Leist et al., 1997; Nicotera et al., 1998).
Empirical evidence across environmental species remains less dense than evidence from mammalian cell systems. Many ecotoxicological studies measure ATP, mitochondrial dysfunction, or cytotoxicity separately rather than measuring both KEs in the same time- and dose-resolved experiment. This limits the strength of concordance assessment across the full taxonomic applicability domain.

Known modulating factors:
Modulating factor | Details | Effect on this KER | References
Magnitude and duration of ATP depletion | Transient or moderate ATP depletion versus severe, sustained ATP depletion. | Severe and sustained ATP depletion increases probability of irreversible injury/death. Partial depletion may cause reversible stress or cell-cycle arrest. | Nieminen et al. 1994; Leist et al. 1997
Metabolic flexibility / glycolytic capacity | Ability to compensate for mitochondrial ATP loss by glycolysis or alternative ATP-generating pathways. | Higher metabolic flexibility may reduce sensitivity of the downstream cell death response. | Bonora et al. 2012; Zong and Thompson 2006
Cell type and proliferative/metabolic demand | Highly energy-demanding or poorly glycolytic cells may have lower tolerance to ATP depletion. | Alters threshold and time-scale for transition from ATP depletion to injury/death. | Bonora et al. 2012; Green and Kroemer 2004
Mitochondrial permeability transition and calcium homeostasis | Calcium overload and permeability transition can amplify ATP depletion and membrane failure. | Can accelerate progression to necrotic or mixed cell injury phenotypes. | Halestrap 2009; Nieminen et al. 1994
Apoptotic execution machinery | Caspase competence and residual ATP availability influence whether death is apoptotic or necrotic. | Determines cell death mode rather than the existence of injury/death per se. | Leist et al. 1997; Nicotera et al. 1998

Quantitative understanding:
The quantitative understanding of this KER is considered moderate. Quantitative evidence supports a general response-response relationship in which larger or longer decreases in ATP increase the probability and severity of cell injury/death. However, a single universal threshold cannot be defined because ATP demand, ATP reserve, glycolytic capacity, cell type, death pathway, and exposure duration vary substantially among biological systems.
Several studies support threshold-like behavior. In hepatocytes, ATP depletion mediated killing after metabolic inhibition, supporting a causal threshold relationship between energetic collapse and cell death (Nieminen et al., 1994). Experiments in human T cells showed that intracellular ATP concentration can act as a switch influencing apoptotic versus necrotic death phenotypes (Leist et al., 1997). Calcium electroporation studies showed dose-dependent ATP depletion and reduced survival, supporting a quantitative relationship between the upstream energetic disturbance and the downstream cell death outcome (Hansen et al., 2015).

Response-response relationship:
The expected response-response relationship is generally monotonic but non-linear. Small or transient ATP reductions may be tolerated or compensated. Larger reductions increase the probability of cell stress, impaired repair, loss of membrane integrity, and cell death. At extreme ATP depletion, necrotic injury is favored, whereas intermediate depletion may permit energy-dependent apoptosis depending on cell type and execution machinery (Leist et al., 1997; Nicotera et al., 1998).

Time scale:
The time scale of ATP depletion can range from minutes to hours following direct mitochondrial inhibition, uncoupling, metabolic inhibition, or membrane-disrupting interventions. Observable downstream cell injury/death may occur within hours to days depending on cell type, severity of ATP loss, and endpoint measured. In whole organisms, cell death may contribute to tissue injury or growth impairment over longer time frames.

Feedback loops:
Feedback and feedforward processes may influence this linkage. ATP depletion can impair ion pumps, causing calcium dysregulation and mitochondrial permeability transition, which further suppresses ATP production and amplifies injury. Loss of mitochondrial function may also increase ROS generation, further damaging mitochondrial and cellular components. Conversely, glycolytic compensation and stress-response activation may temporarily buffer ATP depletion and delay cell death.

Taxonomic applicability:
The biological domain of applicability is broad because ATP-dependent homeostasis is a conserved property of living cells. The KER is most directly applicable to eukaryotic cells and tissues in which mitochondrial and/or glycolytic ATP supply maintains cellular viability. It is particularly relevant to metabolically active tissues and developing organisms where energy demand is high. It is applicable to both sexes and to multiple life stages, although sensitivity may differ with developmental status, tissue type, temperature, oxygen availability, and metabolic reserve.
The chemical and stressor applicability domain includes stressors that reduce cellular ATP through mitochondrial inhibition, OXPHOS uncoupling, oxidative stress, membrane disruption, calcium overload, metabolic poisons, hypoxia or other mechanisms that impair ATP synthesis or increase ATP demand beyond compensatory capacity. In the ROS-growth AOP network, this KER is most relevant downstream of OXPHOS impairment caused by lipid peroxidation or protein oxidation, where energetic failure contributes to increased cell injury/death.

References:
Bonora M, Patergnani S, Rimessi A, De Marchi E, Suski JM, Bononi A, Giorgi C, Marchi S, Missiroli S, Poletti F, Wieckowski MR, Pinton P. 2012. ATP synthesis and storage. Purinergic Signaling 8:343-357. https://doi.org/10.1007/s11302-012-9305-8.
Green DR, Kroemer G. 2004. The pathophysiology of mitochondrial cell death. Science 305:626-629. https://doi.org/10.1126/science.1099320.
Halestrap AP. 2009. What is the mitochondrial permeability transition pore? Journal of Molecular and Cellular Cardiology 46:821-831. https://doi.org/10.1016/j.yjmcc.2009.02.021.
Hansen EL, Sozer EB, Romeo S, Frandsen SK, Vernier PT, Gehl J. 2015. Dose-dependent ATP depletion and cancer cell death following calcium electroporation, relative effect of calcium concentration and electric field strength. PLoS ONE 10:e0122973. https://doi.org/10.1371/journal.pone.0122973.
Kroemer G, Dallaporta B, Resche-Rigon M. 1998. The mitochondrial death/life regulator in apoptosis and necrosis. Annual Review of Physiology 60:619-642. https://doi.org/10.1146/annurev.physiol.60.1.619.
Leist M, Single B, Castoldi AF, Kuhnle S, Nicotera P. 1997. Intracellular adenosine triphosphate (ATP) concentration: a switch in the decision between apoptosis and necrosis. Journal of Experimental Medicine 185:1481-1486. https://doi.org/10.1084/jem.185.8.1481.
Lemasters JJ, Qian T, Bradham CA, Brenner DA, Cascio WE, Trost LC, Nishimura Y, Nieminen AL, Herman B. 1999. Mitochondrial dysfunction in the pathogenesis of necrotic and apoptotic cell death. Journal of Bioenergetics and Biomembranes 31:305-319. https://doi.org/10.1023/A:1005419617371.
Nestler H, Groh KJ, Schonenberger R, Behra R, Schirmer K, Eggen RIL, Suter MJF. 2012. Multiple-endpoint assay provides a detailed mechanistic view of responses to herbicide exposure in Chlamydomonas reinhardtii. Aquatic Toxicology 110-111:214-224. https://doi.org/10.1016/j.aquatox.2012.01.014.
Nicotera P, Leist M, Ferrando-May E. 1998. Intracellular ATP, a switch in the decision between apoptosis and necrosis. Toxicology Letters 102-103:139-142. https://doi.org/10.1016/S0378-4274(98)00298-7.
Nieminen AL, Saylor AK, Herman B, Lemasters JJ. 1994. ATP depletion rather than mitochondrial depolarization mediates hepatocyte killing after metabolic inhibition. American Journal of Physiology - Cell Physiology 267:C67-C74. https://doi.org/10.1152/ajpcell.1994.267.1.C67.
OECD. 2022. Uncoupling of oxidative phosphorylation leading to growth inhibition via decreased cell proliferation. OECD Series on Adverse Outcome Pathways No. 28. Paris: OECD Publishing.
Sokolova IM, Sokolov EP, Ponnappa KM. 2005. Cadmium exposure affects mitochondrial bioenergetics and gene expression of key mitochondrial proteins in the eastern oyster Crassostrea virginica Gmelin (Bivalvia: Ostreidae). Aquatic Toxicology 73:242-255. https://doi.org/10.1016/j.aquatox.2005.03.016.
Zong WX, Thompson CB. 2006. Necrotic death as a cell fate. Genes & Development 20:1-15. https://doi.org/10.1101/gad.1376506.